Curated chemical-gene interactions, Comparative Toxicogenomics Database
Organism: Oreochromis niloticus

The compound results in decreased expression of mRNA:
- GH1, IGF1 (PMID 18000313)

The compound results in increased expression of mRNA:
- ESR1 (PMID 18000313)

The compound results in decreased expression of protein:
- IGF1 (PMID 18000313)

Interactions in context:
- [bisphenol A co-treated with the compound co-treated with Genistein] results in increased expression of HSD11B2 mRNA (PMID 21721901)
- [bisphenol A co-treated with the compound co-treated with Genistein] results in increased expression of HSD17B1 mRNA (PMID 21721901)
- [bisphenol A co-treated with the compound co-treated with Genistein] results in increased expression of HSD17B12 mRNA (PMID 21721901)

Compound: Ethinyl Estradiol (MeSH D004997)
